1,2-(9Z,12Z,15Z-octadecatrienoyl)-sn-glycero-3-phosphoserine (cpd25191) in ModelSEED biochemistry

formula C42H69NO10P, charge -1, mass 779.0; SMILES CC/C=C\C/C=C\C/C=C\CCCCCCCC(=O)OC[C@H](COP(=O)([O-])OC[C@H]([NH3+])C(=O)[O-])OC(=O)CCCCCCC/C=C\C/C=C\C/C=C\CC; InChIKey MIZPDGHDRVZLTB-AIDFJJIJSA-M

Synonyms: 1-18:3-2-18:3-phosphatidylserine; 18:3-18:3-PS; phosphatidyl-L-serine (1-18:3-2-18:3)

MetaCyc CPD-8342

Formed in:
- H2O [inside] + ATP [inside] + 1,2-(9Z,12Z,15Z-octadecatrienoyl)-sn-glycero-3-phosphoserine [inside] => ADP [inside] + Phosphate [inside] + H+ [inside] + 1,2-(9Z,12Z,15Z-octadecatrienoyl)-sn-glycero-3-phosphoserine [outside] (rxn18279, EC 3.6.3.1)
- L-Serine + 1,2-(9Z,12Z,15Z-octadecatrienoyl)-sn-glycero-3-phosphoethanolamine <=> Aminoethanol + 1,2-(9Z,12Z,15Z-octadecatrienoyl)-sn-glycero-3-phosphoserine (rxn23685, EC 2.7.8.29)
Consumed in:
- H+ + 1,2-(9Z,12Z,15Z-octadecatrienoyl)-sn-glycero-3-phosphoserine => CO2 + 1,2-(9Z,12Z,15Z-octadecatrienoyl)-sn-glycero-3-phosphoethanolamine (rxn36968, EC 4.1.1.65)